Pathway figure: Metabolism of xenobiotics by cytochrome P450 pathway, and ribosome map views of identified proteins
Paper: Proteomic and Bioinformatics Analyses of Mouse Liver Microsomes. Fang Peng, et al. Int J Proteomics. 2012;2012:832569. PMC3317213, Figure 4
Possible Homo sapiens genes, matched automatically to the figure's text: IDE, LPO, SI

Caption: Metabolism of xenobiotics by cytochrome P450 pathway, and ribosome map views of identified proteins. The two enriched metabolic pathway maps were generated by KEGG, which incorporated the proteomic data into the KEGG pathway maps. All of the genes in mouse are colored; the genes contained in the protein dataset are red.
